Reaction: Neoabietinol <=> Neoabietal
KEGG reaction R06356

## Equation
Neoabietinol <=> Neoabietal

## Compounds
- Neoabietinol (C11884, C20H32O)
- Neoabietal (C11885, C20H30O)

## Substrate-product pairs
- Neoabietinol / Neoabietal (RC00893)

## Pathways
- Diterpenoid biosynthesis (map00904)
- Biosynthesis of secondary metabolites (map01110)

## Enzymes
- (EC 1.14.13.-)

## Comment
- incomplete reaction
